# Shp2-Sos complex, FGF stimulated
Organism: Mus musculus
Source: CORUM 5.0

Subunits:
1. Ptpn11
2. Sos1